PRELID1: pathway-derived functional interactions
Reactome functional interaction network. Organism: Homo sapiens.

PRELID1 is functionally linked, without direction, to [same complex, shared input] TRIAP1, YME1L1.